Organism: Homo sapiens
Source: CORUM
Cell line: in vitro
Purification: comigration in sds page
Reference: PMID 8136018

Subunits (2):
- F2 (coagulation factor II, thrombin): Prothrombin
- SERPINA5 (serpin family A member 5): Plasma serine protease inhibitor

Complex: F2-SERPINA5 complex
The inhibition of thrombin (F2) by SERPINA5 (PCI) is accompanied by formation of an enzyme inhibitor complex and by degradation of the inhibitor to a lower molecular weight derivative. The inhibition rate is increased by heparin. The F2-SERPINA5 complex is stable in SDS (PMID: 2551064).
Synonyms: F2-PCI complex
Functions: blood coagulation; peptidase activity
